Pathway figure: Hypoxia/re-oxygenation-related KEGG pathway and differentially expressed genes(a) von Willebrand factor (VWF), complement component 1, q subcomponent, A chain (C1QA), and complement and coagulation cascades pathway
Paper: Comparative transcriptomic analysis of vascular endothelial cells after hypoxia/re-oxygenation induction based on microarray technology  . Jia Xu, et al. J Zhejiang Univ Sci B. 2020 Apr;21(4):291-304. PMC7183444, F3
Possible Homo sapiens genes, matched automatically to the figure's text: VWF, C1QA, F12, FH, F2, F3, C3, F7, TFPI, F10, PC, CS, CR2, CPB2, CD9, C9, WAS, CCL4L2, CCL3L3, CXCR4, MAFK, BAD, DOCK2, RHO, DAO

Caption: Hypoxia/re-oxygenation-related KEGG pathway and differentially expressed genes(a) von Willebrand factor (VWF), complement component 1, q subcomponent, A chain (C1QA), and complement and coagulation cascades pathway. On the map of the complement and coagulation cascades pathway, endothelial cell injury marker VWF, which is significantly down-expressed in hypoxia/re-oxygenation group in our database, plays an important role in thrombogenesis, endothelial permeability, and anti-inflammatory responses. C1QA, which is significantly up-expressed in the hypoxia/re-oxygenation group in our database, initiates the complement cascade and is involved in cell lysis, chemotaxis, and phagocytosis. The migration, aggregation, and phagocytosis of neutrophils are the important mechanisms leading to the large release of reactive oxygen species (ROS) during ischemia-reperfusion injury. (b) Chemokine (C-C motif) ligand 3-like 3 (CCL3L3), chemokine (C-C motif) ligand 4-like 2 (CCL4L2), chemokine (C-X-C motif) receptor 4 (CXCR4), Wiskott-Aldrich syndrome (WAS), and chemokine signaling pathway. Significantly down-expressed chemokines CCL3L3 and CCL4L2 and significantly up-expressed chemokine receptor CXCR4 are the initiating molecules of the chemokine signaling pathway. This pathway is crucial in cellular growth and differentiation, cell survival and apoptosis, ROS and nitric oxide (NO) production. WAS, which is on one branch involved in regulation of actin cytoskeleton, is significantly down-expressed in the hypoxia/re-oxygenation group in our database
